Pathway figure: Ingenuity Pathways Analysis of the effects of TXNIP deletion
Paper: TXNIP regulates myocardial fatty acid oxidation via miR-33a signaling. Junqin Chen, et al. Am J Physiol Heart Circ Physiol. 2016 Jul 1;311(1):H64-H75. PMC4967210, Fig. 5
Automatic matches of the figure's words to Homo sapiens gene names (unchecked): CDKN1A, FASN, KDR, TXNIP, WWP2, ACOT1

Caption: Ingenuity Pathways Analysis of the effects of TXNIP deletion. Ingenuity Pathways Analysis was used to generate this pathway by growing all downstream interactions of TXNIP that were identified in the array data set. Upregulated and downregulated genes in cTKO hearts are represented by positive and negative numbers, respectively. CDKN1A, cyclin-dependent kinase inhibitor 1; FASN, fatty acid synthase, WWP2, E3 ubiquitin-protein ligase; Acot1, acyl-CoA thioesterase; KDR, kinase insert domain receptor, a type III receptor tyrosine kinase.
